MNXR159208: Lipoate synthase

Reaction: 2 5'-deoxyadenosine + 2 L-alanine + Lipoate (protein bound) + 2 an oxidized ferredoxin [iron-sulfur] cluster + 2 L-methionine = 2 S-adenosyl-L-methionine + Octanoate (protein bound) + 2 a reduced ferredoxin [iron-sulfur] cluster + 2 L-cysteine
Not balanced or not checked.

The same reaction in each source database:
- BiGG LIPOS2 (Lipoate synthase): 2 L-Alanine + 2 5'-Deoxyadenosine + Lipoate (protein bound) + 2 L-Methionine + 2 Oxidized ferredoxin = 2 S-Adenosyl-L-methionine + 2 L-Cysteine + Octanoate (protein bound) + 2 Reduced ferredoxin
